Possible Mus musculus genes, matched automatically to the figure's text: Ak2, ras, It

Caption: The formation of circRNA and its downstream target signal pathway in BC or CRC. (a) exonic circRNA; (b) circRNA combined with introns and exons, also known as elcircRNA; (c) circRNA formation is regulated by RNA-binding proteins (RBPs); (d) lariat-type circRNA composed of introns. Abbreviations: MRE (miRNA response element).
Paper: The Dual Role of Circular RNAs as miRNA Sponges in Breast Cancer and Colon Cancer. Jiashu Huang, et al. Biomedicines. 2021 Nov;9(11):1590. PMC8615412, F1
Pathway figure: Dual Role of Circular RNAs as miRNA Sponges in Breast Cancer and Colon Cancer
